Icos (MGI:MGI:1858745)
GO-CAM causal activity model. Organism: Mus musculus.

Annotated activities:
- Icos has protein binding; input Icosl [physical interaction: PMID 10760791]
Other statements:
- Icos (located in external side of plasma membrane (part of CD4-positive, alpha-beta T cell)) [direct assay: PMID 16227984]
- Icos (located in external side of plasma membrane (part of T cell)) [direct assay: PMID 23583643]
- Icos (located in external side of plasma membrane (part of T cell; part of spleen)) [direct assay: PMID 19008373]
- Icos (located in plasma membrane (part of T cell)) [direct assay: PMID 10760791]